Acat2 (MGI:MGI:87871)
Organism: Mus musculus
Type: Gene Ontology causal activity model

Other statements:
- Acat2 (located in mitochondrion) [PMID 18614015]